Reaction class: C1b-C2b:*-*:C1b+C2b-C1b+C2b; C2b-C1c:*-O2a:C1b+C2b-C1b+C2b
KEGG reaction class RC02662 (atom-type changes at the reaction centre, the different atoms and the matched atoms)

Substrate-product pairs
(9Z)-Octadecenoic acid / (8E,10S)-10-Hydroperoxyoctadeca-8-enoate
Linoleate / (8E,10R,12Z)-10-Hydroperoxy-8,12-octadecadienoate
Linoleate / (8E,10S,12Z)-10-Hydroperoxyoctadeca-8,12-dienoate
(9Z,12Z,15Z)-Octadecatrienoic acid / (8E,10S,12Z,15Z)-10-Hydroperoxyoctadeca-8,12,15-trienoate

Reactions
Linoleate + Oxygen <=> (8E,10R,12Z)-10-Hydroperoxy-8,12-octadecadienoate (R09811)
(9Z)-Octadecenoic acid + Oxygen <=> (8E,10S)-10-Hydroperoxyoctadeca-8-enoate (R10576)
Linoleate + Oxygen <=> (8E,10S,12Z)-10-Hydroperoxyoctadeca-8,12-dienoate (R10577)
(9Z,12Z,15Z)-Octadecatrienoic acid + Oxygen <=> (8E,10S,12Z,15Z)-10-Hydroperoxyoctadeca-8,12,15-trienoate (R10578)

Pathways
Linoleic acid metabolism (rn00591)

Orthologs
linoleate 10R-lipoxygenase [EC:1.13.11.62] (K17862)
